NADH:2-hydroxy-1,4-benzoquinone oxidoreductase
KEGG reaction R05399

[Equation]
2-Hydroxy-1,4-benzoquinone + NADH + H+ <=> Benzene-1,2,4-triol + NAD+

[Compounds]
* NAD+ (C00003, C21H28N7O14P2)
* NADH (C00004, C21H29N7O14P2)
* H+ (C00080, H)
* Benzene-1,2,4-triol (C02814, C6H6O3)
* 2-Hydroxy-1,4-benzoquinone (C07103, C6H4O3)

[Substrate-product pairs]
* NAD+ / NADH (RC00001)
* Benzene-1,2,4-triol / 2-Hydroxy-1,4-benzoquinone (RC01360)

[Pathways]
* Chlorocyclohexane and chlorobenzene degradation (map00361)
* Aminobenzoate degradation (map00627)
* Metabolic pathways (map01100)
* Microbial metabolism in diverse environments (map01120)

[Enzymes]
* 2-hydroxy-1,4-benzoquinone reductase (EC 1.6.5.7)

[Orthologs]
* 2-hydroxy-1,4-benzoquinone reductase (K23529)

[Comment]
* hydroxybenzoquinone reductase

[Cross-references]
* RHEA: 12431
